4-hydroxy-3-methylbut-2-en-1-yl diphosphate synthase (flavodoxin) (gene ISPG, UniProt Q83N18, HMDBP12220); also called 1-hydroxy-2-methyl-2-(E)-butenyl 4-diphosphate synthase

Organism: Tropheryma whipplei str. Twist
EC: 1.17.7.3
Specific function: Converts 2C-methyl-D-erythritol 2,4-cyclodiphosphate (ME-2,4cPP) into 1-hydroxy-2-methyl-2-(E)-butenyl 4-diphosphate.
Domains: GcpE (PF04551)

Pathways
Biosynthesis of secondary metabolites (map01110); isopentenyl diphosphate biosynthesis via DXP pathway; Terpenoid backbone biosynthesis (map00900)

Associated metabolites
2-C-Methyl-D-erythritol

Gene Ontology
Biological process: terpenoid biosynthetic process; isopentenyl diphosphate biosynthetic process, methylerythritol 4-phosphate pathway
Molecular function: 4 iron, 4 sulfur cluster binding; iron ion binding; 4-hydroxy-3-methylbut-2-en-1-yl diphosphate synthase activity

References
PMID 12902375